DOCK10 (dedicator of cytokinesis 10)
Signalling relations curated in SPIKE. Organism: Homo sapiens.

Member of: RhoGEFs (family)
Upstream: MYC inhibits (-) DOCK10 by transcription regulation. MYC putative target genes [Zeller 2006, PMID 17093053]
Interacts with: LURAP1 (Y2H) [PMID 17145710]